Metabolic pathways of testosterone transformation into 17 ketosteroids with practical importance in the detection of illegal use in sports
Adulteration of Sports Supplements with Anabolic Steroids—From Innocent Athlete to Vicious Cheater. Daniela Puscasiu, et al. Nutrients. 2025 Oct;17(19). PMC12526240, F4

The metabolic pathways of testosterone transformation into 17 ketosteroids with practical importance in the detection of illegal use in sports. 3α-HSD = 3α-hydroxysteroid dehydrogenase; 3β-HSD = 3β-hydroxysteroid dehydrogenase; 17β-HSD = 17β-hydroxysteroid dehydrogenase

Automatic matches of the figure's words to Homo sapiens gene names (unchecked): HSD17B1, AKR1C4, DHRS9, CHST3, HSD3B1
